Organisms with evidence: Homo sapiens, Escherichia coli str. K-12 substr. MG1655
Source: MetaCyc

Steps:
1. NADPH + H2O => (S)-NADPHX (spontaneous)
   follows step 2
2. ATP + (S)-NADPHX => NADPH + ADP + phosphate + H+ (EC 4.2.1.93)
   enzyme: ATP-dependent NADPH-hydrate dehydratase [Homo sapiens], encoded by NAXD (Q8IW45), CARKD (Q9NVF5)
   follows step 4
3. NADPH + H2O => (R)-NADPHX (spontaneous)
4. (R)-NADPHX => (S)-NADPHX (EC 5.1.99.6)
   enzyme: NADPHX epimerase [Homo sapiens], encoded by APOA1BP (Q8NCW5)
   enzyme: NADPHX epimerase [Escherichia coli], encoded by nnr (b4167)

Genes (4): NAXD, CARKD, APOA1BP, nnr

Pathway name: NADPH repair (eukaryotes)

Identifier: PWY-8137
Pathway class: Generation of Precursor Metabolites and Energy
Expected taxonomic range: Eukaryota
Key reactions: ATP-dependent NADPH-hydrate dehydratase
